MNXR109588: R05440

Reaction: NADH + H(+) + ethylbenzene + O2 = cis-1,2-dihydro-3-ethylcatechol + NAD(+)
Mass and charge balanced.
Compounds:
- NADH (MNXM10; chebi:57945), C21H27N7O14P2, charge -2, SMILES NC(=O)C1=CN([C@@H]2O[C@H](COP(=O)([O-])OP(=O)([O-])OC[C@H]3O[C@@H](N4C=NC5=C4N=CN=C5N)[C@H](O)[C@@H]3O)[C@@H](O)[C@H]2O)C=CC1
- H(+) (MNXM1; mnx:PROTON), H, charge 1, SMILES [H+]
- ethylbenzene (MNXM2120; chebi:16101), C8H10, charge 0, SMILES CCC1=CC=CC=C1
- O2 (MNXM735438; chebi:15379), O2, charge 0, SMILES O=O
- cis-1,2-dihydro-3-ethylcatechol (MNXM3563; chebi:16843), C8H12O2, charge 0, SMILES CCC1=CC=C[C@H](O)[C@@H]1O
- NAD(+) (MNXM8; chebi:57540), C21H26N7O14P2, charge -1, SMILES NC(=O)C1=CC=C[N+]([C@@H]2O[C@H](COP(=O)([O-])OP(=O)([O-])OC[C@H]3O[C@@H](N4C=NC5=C4N=CN=C5N)[C@H](O)[C@@H]3O)[C@@H](O)[C@H]2O)=C1
EC numbers: 1.14.12.-

The same reaction in each source database:
- KEGG R05440: Ethylbenzene + Oxygen + NADH + H+ <=> cis-1,2-Dihydro-3-ethylcatechol + NAD+
- ModelSEED rxn03740 (R05440): NADH + O2 + H+ + Ethylenzene = NAD + cis-1,2-Dihydro-3-ethylcatechol
